# Hemiplegic migraine
Organism: Homo sapiens
Source: DisGeNet, disease

Members (4):
ATP1A2, CACNA1A, PRRT2, SCN1A